Organisms with evidence: Homo sapiens, Rattus norvegicus
Source: MetaCyc

Reaction steps:
1. glutathione + 4-hydroxy-2-nonenal => (glutathion-S-yl)-4-hydroxy-2-nonenal (EC 2.5.1.18)
   enzyme: glutathione-4-hydroxy-2-nonenal S-transferase [Homo sapiens], encoded by GSTA1 (P08263)
2. (glutathion-S-yl)-4-hydroxy-2-nonenal + H2O => S-(4-hydroxy-nonenal-3-yl)-L-cysteinylglycine + L-glutamate (EC 3.4.19.13)
   enzyme: glutathioneS-conjugate gamma-glutamate hydrolase (gamma-glutamyltransferase 1), gene not recorded
3. S-(4-hydroxy-nonenal-3-yl)-L-cysteinylglycine + H2O => S-(4-hydroxy-nonenal-3-yl)-L-cysteine + glycine (EC 3.4.13.23)
   enzyme: [Cys-Gly]-S-conjugate dipeptidase (cysteinylglycinase / cytosolic leucyl aminopeptidase), gene not recorded
4. S-(4-hydroxy-nonenal-3-yl)-L-cysteine + acetyl-CoA => 4-hydroxy-2-nonenal-N-acetyl-L-cysteine + coenzyme A + H+ (EC 2.3.1.80)
   enzyme: cysteine-S-4-hydroxy-2-nonenal N-acetyltransferase [Rattus norvegicus], encoded by Nat8 (Q9QXT3)

Genes (2): GSTA1, Nat8

The pathway described above is: 4-hydroxy-2-nonenal detoxification

Identifier: PWY-7112
Synonyms: 4-hydroxy-2-nonenal detoxification,4HNE detoxification
Pathway class: Detoxification
Expected taxonomic range: Metazoa
